One subsystem of Flahaut2013 - Genome-scale metabolic model of L.lactis (MG1363) (BioModels MODEL1310300000), a genome-scale metabolic model of Lactococcus lactis: 2 reactions and 1 gene.

- 2_Oxoglutarate + L_Isoleucine <-> S 3 Methyl 2 oxopentanoate + L_Glutamate in the cytoplasm. isoleucine transaminase (EC 2.6.1.42), encoded by llmg_1181.
- 2_Oxoglutarate + L_Valine <-> 3 Methyl 2 oxobutanoate + L_Glutamate in the cytoplasm. valine transaminase (EC 2.6.1.42, 2.6.1.6), encoded by llmg_1181.

Subsystem: Valine leucine and isoleucine metabolism